# PIK3C3
Type: protein
Organism: Homo sapiens
Identifier: Q8NEB9
Protein name: Phosphatidylinositol 3-kinase catalytic subunit type 3

Targets:
PIK3C3 up-regulates AKT (protein family) (indirect). PMID 10698680
PIK3C3 up-regulates AKT1 (indirect). PMID 10698680
PIK3C3 up-regulates the activity of BECN1 by binding. PMID 19270693
PIK3C3 up-regulates PTEN by binding. PMID 20212113
PIK3C3 is a component of Vps34 Complex I (complex). PMID 30397185
PIK3C3 is a component of Vps34 Complex II (complex). PMID 30397185
PIK3C3 up-regulates 1-phosphatidyl-1D-myo-inositol 3-phosphate (small molecule) by chemical modification. PMID 8999962
PIK3C3 up-regulates AKT (protein family) by relocalization. PMID 10698680
PIK3C3 up-regulates AKT1 by relocalization. PMID 10698680